Reaction: a di-trans,poly-cis-dolichyl phosphate (MNXM1560871) + an alpha-D-Man-(1->2)-alpha-D-Man-(1->2)-alpha-D-Man-(1->3)-[alpha-D-Man-(1->3)-alpha-D-Man-(1->6)]-beta-D-Man-(1->4)-beta-D-GlcNAc-(1->4)-alpha-D-GlcNAc-diphospho-di-trans,poly-cis-dolichol (MNXM1560887) = a di-trans,poly-cis-dolichyl beta-D-mannosyl phosphate (MNXM1560874) + an alpha-D-Man-(1->2)-alpha-D-Man-(1->2)-alpha-D-Man-(1->3)-[alpha-D-Man-(1->6)]-beta-D-Man-(1->4)-beta-D-GlcNAc-(1->4)-alpha-D-GlcNAc-diphospho-di-trans,poly-cis-dolichol (MNXM1560886)
Not balanced or not checked.

The same reaction in each source database:
- Rhea: an alpha-D-Man-(1->2)-alpha-D-Man-(1->2)-alpha-D-Man-(1->3)-[alpha-D-Man-(1->6)]-beta-D-Man-(1->4)-beta-D-GlcNAc-(1->4)-alpha-D-GlcNAc-diphospho-di-trans,poly-cis-dolichol + a di-trans,poly-cis-dolichyl beta-D-mannosyl phosphate = an alpha-D-Man-(1->2)-alpha-D-Man-(1->2)-alpha-D-Man-(1->3)-[alpha-D-Man-(1->3)-alpha-D-Man-(1->6)]-beta-D-Man-(1->4)-beta-D-GlcNAc-(1->4)-alpha-D-GlcNAc-diphospho-di-trans,poly-cis-dolichol + a di-trans,poly-cis-dolichyl phosphate + H(+)

Names: dolichyl-P-Man:Man5GlcNAc2-PP-dolichol alpha-1,3-mannosyltransferase
EC numbers: 2.4.1.258 (dolichyl-P-Man:Man5GlcNAc2-PP-dolichol alpha-1,3-mannosyltransferase)
Source identifiers: Rhea 29527
MetaNetX MNXR166584
